LOC511936 protein (gene LOC511936, UniProt A7E384, BMDBP01460)

Organism: Bos taurus
Type: enzyme
General function: Involved in electron carrier activity

Associated metabolites
Heme